Organism: Homo sapiens
Category: Metabolite Pathway / Drug Action

Description:
Brompheniramine is an H1-antihistamine. H1-antihistamines interfere with the agonist action of histamine at the H1 receptor and are administered to attenuate inflammatory process in order to treat conditions such as allergic rhinitis, allergic conjunctivitis, and urticaria. H1-antihistamines act on H1 receptors in T-cells to inhibit the immune response, in blood vessels to constrict dilated blood vessels, and in smooth muscles of lungs and intestines to relax those muscles. H1-antihistamines interfere with the agonist action of histamine at the H1 receptor and are administered to attenuate inflammatory process in order to treat conditions such as allergic rhinitis, allergic conjunctivitis, and urticaria. Reducing the activity of the NF-κB immune response transcription factor through the phospholipase C and the phosphatidylinositol (PIP2) signalling pathways also decreases antigen presentation and the expression of pro-inflammatory cytokines, cell adhesion molecules, and chemotactic factors. Furthermore, lowering calcium ion concentration leads to increased mast cell stability which reduces further histamine release. First-generation antihistamines readily cross the blood-brain barrier and cause sedation and other adverse central nervous system (CNS) effects (e.g. nervousness and insomnia). Second-generation antihistamines are more selective for H1-receptors of the peripheral nervous system (PNS) and do not cross the blood-brain barrier. Consequently, these newer drugs elicit fewer adverse drug reactions.

Proteins:
Nuclear factor NF-kappa-B p105 subunit (NFKB1, P19838); Inositol 1,4,5-trisphosphate receptor type 1 (ITPR1, Q14643); Protein kinase C alpha type (PRKCA, P17252); Voltage-dependent P/Q-type calcium channel subunit alpha-1A (CACNA1A, O00555); Voltage-dependent L-type calcium channel subunit beta-1 (CACNB1, Q02641); Voltage-dependent calcium channel subunit alpha-2/delta-2 (CACNA2D2, Q9NY47); Histamine H1 receptor (HRH1, P35367); Phospholipase

Genes in the diagram:
PRKCB, GNAQ, PLCB1

Compounds and other labels in the diagram:
Antigen; Brompheniramine; Calcium; diacylglycerol; Histamine; Inhibition; Inositol 1,4,5-trisphosphate; Phosphatidylinositol 4,5-bisphosphate; Protein

References:
PMID 22035879, PMID 7913608, PMID 2174351, PMID 29126136, PMID 11118617, PMID 10760467, PMID 9628581, PMID 7945203, PMID 7852357, PMID 7500840, PMID 11176968, PMID 10049321, PMID 8898206, PMID 1385409, PMID 1309651, PMID 7916667, PMID 9880589, PMID 10766861

Pathway: Brompheniramine H1-Antihistamine Immune Response Action Pathway (SMP0175082, PW176769)